Organism: Caenorhabditis elegans

Sub-pathway: succinyl-CoA from propanoyl-CoA
Step 1 of 3: Propionyl-CoA carboxylase alpha chain, mitochondrial, gene pcca-1, UniProt Q19842, EC 6.4.1.3
  propanoyl-CoA + hydrogencarbonate + ATP => (S)-methylmalonyl-CoA + ADP + phosphate + H(+) [RHEA:23720]
  butanoyl-CoA + hydrogencarbonate + ATP => (2S)-ethylmalonyl-CoA + ADP + phosphate + H(+) [RHEA:59520]
  Cofactors: biotin, Mg(2+), Mn(2+)
  Location: Mitochondrion matrix
  Evidence for the pathway: by similarity

Pathway: propanoyl-CoA degradation (metabolic intermediate metabolism) in Caenorhabditis elegans.
